Rouhimoghadam2018 - GPR30/PI3K/MAPK/STAT signaling pathway in normal and cancer cells (BioModels MODEL2002250001) (part 1 of 5)

Publication: PMID 30050469

In the current study, we aimed to simulate the GPR30/PI3K/MAPK/STAT signaling pathway in normal and cancer cells by the use of ordinary differential equation modeling. In addition, we planned to show that MAPK activation pattern is different between normal and cancer models.
Publication: Tamoxifen-Induced Apoptosis of MCF-7 Cells via GPR30/PI3K/MAPKs Interactions: Verification by ODE Modeling and RNA Sequencing. | Rouhimoghadam M, Safarian S, Carroll JS, Sheibani N, Bidkhori G | Frontiers in physiology , 1/ 2018 , Volume 9 , pages: 907 , PubMed ID: 30050469 | Department of Cell and Molecular Biology, School of Biology, College of Science, University of Tehran, Tehran, Iran. | Tamoxifen (Nolvadex) is one of the most widely used and effective therapeutic agent for breast cancer. It benefits nearly 75% of patients with estrogen receptor (ER)-positive breast cancer that receive this drug. Its effectiveness is mainly attributed to its capacity to function as an ER antagonist, blocking estrogen binding sites on the receptor, and inhibiting the proliferative action of the receptor-hormone complex. Although, tamoxifen can induce apoptosis in breast cancer cells via upregulation of pro-apoptotic factors, it can also promote uterine hyperplasia in some women. Thus, tamoxifen as a multi-functional drug could have different effects on cells based on the utilization of effective concentrations or availability of specific co-factors. Evidence that tamoxifen functions as a GPR30 (G-Protein Coupled Receptor 30) agonist activating adenylyl cyclase and EGFR (Epidermal Growth Factor Receptor) intracellular signaling networks, provides yet another means of explaining the multi-functionality of tamoxifen. Here ordinary differential equation (ODE) modeling, RNA sequencing and real time qPCR analysis were utilized to establish the necessary data for gene network mapping of tamoxifen-stimulated MCF-7 cells, which express the endogenous ER and GPR30. The gene set enrichment analysis and pathway analysis approaches were used to categorize transcriptionally upregulated genes in biological processes. Of the 2,713 genes that were significantly upregulated following a 48 h incubation with 250 μM tamoxifen, most were categorized as either growth-related or pro-apoptotic intermediates that fit into the Tp53 and/or MAPK signaling pathways. Collectively, our results display that the effects of tamoxifen on the breast cancer MCF-7 cell line are mediated by the activation of important signaling pathways including Tp53 and MAPKs to induce apoptosis.

Compartments: unnamed (size 1)

Species
- EGF: symbol mwe2fff28d_182c_4a1c_9882_f17774c0958a; initial 0.0081967
- EGFR: symbol mw93907b2d_53db_4080_9e3f_3eb304441ab9; initial 0.3
- EGF-EGFR: symbol mw7eacabf9_d68c_491a_aba2_ec0809a8ecc8; initial 0
- EGF-EGFR2: symbol mwa8f2e7b2_0927_4ab4_a817_dddc43bb4fa3; initial 0
- pEGF-EGFR2: symbol mwbfcf6773_1915_432c_b1d2_1f246094cc74; initial 0
- cbl: symbol mw19122f7d_f92e_4dc0_922f_6b681db65b0b; initial 0.8
- Shc: symbol mw3c2e1b43_29ca_491a_93e9_c723a993d6fb; initial 1
- pEGF-EGFR2-Shc: symbol mw5198d3c2_879c_4f0d_b4f8_cd40efe0b1cf; initial 0
- SHP: symbol mwe57c3282_5935_405c_8c0b_7fadb7a5de17; initial 0.1
- pEGF-EGFR2-SHP2: symbol mw954e8fcb_ac0a_459d_8878_f19080208a17; initial 0
- pEGF-EGFR2-pShc: symbol mwa98802cb_c977_4fe0_9e67_5000904c2c36; initial 0
- pShc: symbol mwa0349407_8187_48fc_9e94_5698ccc4e06d; initial 0
- pShc-SHP2: symbol mwf9999977_6f0e_4e35_9b73_75587f3448e9; initial 0
- Grb2: symbol mwf430a579_ecbf_48ba_80c2_06e455808f2a; initial 1
- pEGF-EGFR2-pShc-Grb2: symbol mw504578d8_96c3_471f_8a7e_8c14e7535d3d; initial 0
- pEGF-EGFR2-pShc-Grb2-SHP2: symbol mw45ab688a_6467_4a3e_a779_2118fa84d69e; initial 0
- SOS: symbol mw9dcaa655_a755_426e_a3fa_1ad7c3c45575; initial 0.3
- pEGF-EGFR2-pShc-Grb2-SOS: symbol mwfbda4e09_0cbb_49bc_ae69_f88b7a79ed21; initial 0
- pEGF-EGFR2-pShc-Grb2-SOS-cbl: symbol mwb1bc2058_e6d8_4680_9e6c_d27bb366cde0; initial 0
- Grb2-SOS: symbol mw1093b3af_1864_4ba3_a541_6009a9921282; initial 0
- pEGF-EGFR2-Grb2: symbol mwd9462e5b_a272_4b66_ab66_fde9266b1a43; initial 0
- pEGF-EGFR2-Grb2-SHP2: symbol mw925b938a_fe73_4664_ba6f_e72e57780891; initial 0
- pEGF-EGFR2-Grb2-SOS: symbol mwf8cc7834_bf4f_4ccd_8235_d0890badf0f6; initial 0
- pEGF-EGFR2-Grb2-SOS-cbl: symbol mw481cd12b_61ba_44e5_93bf_8b88c6c4a4e7; initial 0
- Ras-GDP: symbol mw8f5a7b5c_ca4c_4a4c_85b1_e5d640c426bf; initial 0.15
- pEGF-EGFR2-pShc-Grb2-SOS-Ras-GDP: symbol mwf40d6176_abfc_4a30_886f_83a19fcffc48; initial 0
- Ras-GTP: symbol mwa54a9c38_c98b_45e5_8432_4119fb777e44; initial 0
- pEGF-EGFR2-Grb2-SOS-Ras-GDP: symbol mw28464aad_8013_4a23_ae09_a406954859a6; initial 0
- Ras-GAP: symbol mw7cff9a0e_094d_498e_bf7f_7b162c61d63a; initial 0.1
- Ras-GTP-Ras-GAP: symbol mwdf82303e_323f_4c51_a858_56a59233cd98; initial 0
- pEGF-EGFR2-Ras-GAP: symbol mwd39388fd_4f85_4d1c_b2a3_37857c595a2d; initial 0
- pEGF-EGFR2-Ras-GAP-Ras-GTP: symbol mwd7bf31ba_b05c_4c45_bb2f_6a2468a2a507; initial 0
- pEGF-EGFR2-Ras-GAP-SHP2: symbol mwbf5cb039_b830_4282_aa22_a3dda6272ec1; initial 0
- Raf1: symbol mw66ac98c4_7e7b_4071_954d_43eb17584220; initial 0.5
- Raf1-Ras-GTP: symbol mw83de7813_4941_45a6_a320_a551165bf22a; initial 0
- Raf1active: symbol mwaff92910_ed3d_40b9_a29c_e4866167e828; initial 0
- MEK: symbol mw0834731b_0477_4217_a53b_30cef851191b; initial 0.68
- Raf1active-MEK: symbol mw4628f984_eb87_4922_9760_4975095ce6eb; initial 0
- pMEK: symbol mw9b25f809_18a1_4c14_8f4b_cf18e6d93c28; initial 0
- Raf1active-pMEK: symbol mw12ba4000_d452_420c_be63_96d2848aca32; initial 0
- ppMEK: symbol mwf816df4c_4593_4d23_990f_0d7c15ddde5d; initial 0
- ERK: symbol mw7e23b961_186b_47a0_a8b5_5e9957766792; initial 0.4
- ppMEK-ERK: symbol mwcedf8ecd_67bd_4b91_aa04_d58782dec2a4; initial 0
- pERK: symbol mwcc894c94_0ddf_42cc_913e_cdcc4d471d94; initial 0
- ppMEK-pERK: symbol mw6cb74b27_ffef_49bb_8ffb_622d552caa9e; initial 0
- ppERK: symbol mwd784228d_0cb5_468a_ac70_02d8f04b3d9c; initial 0
- Pase: symbol mwbaaeb210_4806_4076_9d60_219f4ed945b6; initial 0.5
- Raf1active-Pase: symbol mw19a33ad5_5ba4_46c7_84eb_c1287f02bcd5; initial 0
- Pase2: symbol mwf9e2a044_7774_400b_a74e_a111b4a21f30; initial 0.02
- ppMEK-Pase2: symbol mwcb572fe2_c3ac_40e7_8141_da7d55fce18a; initial 0
- pMEK-Pase2: symbol mwa0acc0ac_5fac_4a42_a3be_e36db44994b0; initial 0
- Pase3: symbol mwd087f76b_65dc_47f1_ba21_c43774457686; initial 0.002
- pERK-Pase3: symbol mw35f5adaa_d1c0_433c_817d_76e317f4cb15; initial 0
- ppERK-Pase3: symbol mwa7e3103a_6394_472c_b0f4_8ed527f68604; initial 0
- ppERK-pEGF-EGFR2-pShc-Grb2-SOS: symbol mw5babe3d5_a9af_4dfd_ac01_35474ef64af2; initial 0
- pSOS: symbol mw31ac308f_da36_4f73_830f_67f3e5b945d9; initial 0
- ppERK-pEGF-EGFR2-Grb2-SOS: symbol mw31261227_9cd6_4059_a0bb_04dbf4888080; initial 0
- ProEGFR: symbol mw0a0ca6ba_cb28_44c7_a0c0_1593cb720966; initial 1
- pEGF-EGFR2-pShc-Grb2-SOS-cbl-EPn: symbol mw06b8aada_c92a_48eb_8ee7_af3778cfe62f; initial 0
- EPn: symbol mwb2366216_0b3c_4f28_8303_fec92c68dd57; initial 0.5
- pEGF-EGFR2-Grb2-SOS-cbl-EPn: symbol mw1d5948e7_5504_4224_9d71_227911b4f1ee; initial 0
- pEGF-EGFR2-cbl: symbol mwec1b368b_8f73_47eb_9636_9956389836eb; initial 0
- pEGF-EGFR2-cbl-EPn: symbol mwa455ec7e_1a12_4659_95a2_a5695d09ca60; initial 0
- PI3K: symbol mw2ba1db9a_4483_44fa_a3a2_b4a5ea66898c; initial 0.2
- pEGF-EGFR2-PI3K: symbol mw0dc4e5eb_4366_4799_bebc_cfcffe5c06f5; initial 0
- pEGF-EGFR2-pPI3K: symbol mw1e591998_65c0_484e_8a3b_537a38d94de1; initial 0
- pPI3K: symbol mw78e207c4_4faf_4b48_8e22_1ee666e9cc4c; initial 0
- TP4: symbol mwfc4a9c3d_3ebb_4033_8b7d_f4d7613d2078; initial 0.2
- TP4-pPI3K: symbol mwbd6bb050_89bd_41df_8cea_d2e1fb77bafe; initial 0
- TP4-PI3K: symbol mw7033dfd6_53c5_433b_a132_f8cb34dea20f; initial 0
- PIP2: symbol mwb561d9f3_a9ed_4bdb_8d40_87be5cc3237a; initial 0.5
- pPI3K-PIP2: symbol mw014cc419_b720_4b90_9192_2ec6e706c87d; initial 0
- PIP3: symbol mwd7f41594_8377_4e2e_9528_45d5a82ffdb4; initial 0
- Akt: symbol mwcef73e0e_d195_4077_ae71_723664ee1602; initial 0.1
- Aktm: symbol mw62bf5275_ce02_4e86_b3b6_3f87a335e1de; initial 0
- PDK1: symbol mw6e01967b_3e2a_433d_bec6_9f9cf3ba243c; initial 0.1
- Aktm-PDK1: symbol mw6353aa36_d4a4_4254_8a1f_1f7f571d4233; initial 0
- pAktm-PDK1: symbol mwc1935afc_56b1_4a87_923c_ae6d82455d80; initial 0
- pAktm: symbol mw3d81860d_d786_4fcc_b8bb_64f1a2d7739d; initial 0
- pAkt: symbol mw16796ffe_4764_4a9f_942e_149f42c1cd28; initial 0
- pAkt-Takt: symbol mwa6e82fc9_a0ce_461c_93c8_17f3c807c1a1; initial 0
- Akt-Takt: symbol mw236a3250_4c96_4f6e_b94c_ab3d12852801; initial 0
- Takt: symbol mw11a8b702_b8ac_4513_b4aa_063e51089812; initial 0.1
- pAktm-Takt: symbol mw1a0cb97a_b657_430b_963c_92217f643081; initial 0
- Aktm-Takt: symbol mw9b937ca3_0d82_46d5_8f5a_0f9701002797; initial 0
- pAktm-PDK1-Takt: symbol mw57a44eb0_ace7_4294_905a_219e87d3c281; initial 0
- Aktm-PDK1-Takt: symbol mwd746a5d5_5e65_4a4c_9f84_0e4a3cb7d2fc; initial 0
- pAkt_total: symbol mwa6994523_5d45_4000_af0c_3e94073bf183; initial 0; fixed
- pRaf1active: symbol mwdf92bdc0_f426_45b0_9ad0_876521f41312; initial 0
- STAT3c: symbol mw13abe2a6_9905_40e5_8c23_3fc8834b572a; initial 1
- pEGF-EGFR2-STAT3c: symbol mw2fd710a6_7fe2_4484_bca6_59c187bade8b; initial 0
- pSTAT3c: symbol mwb6a9aa2c_62e7_410f_9c33_dbe36dfcc4af; initial 0
- pEGF-EGFR2-pSTAT3c: symbol mw341082a0_8017_4cc7_9d00_b1211a196072; initial 0
- PP1: symbol mwcea1f1c1_2f85_4af1_98ea_ef14cf580c09; initial 0.5
- pSTAT3c-PP1: symbol mwdc34472c_a6f9_4002_951d_e0e8da64eb42; initial 0
- pSTAT3c-pSTAT3c-PP1: symbol mw472d5cb9_120e_4f60_bbae_1ae2552837dd; initial 0
- pSTAT3c-pSTAT3c: symbol mw4f575c55_7dff_45d7_94ad_cda9621d5b63; initial 0
- STAT3c-pSTAT3c: symbol mwd2c465fb_eea7_499a_8ea4_f318a64cb9ee; initial 0
- pSTAT3n-pSTAT3n: symbol mw4110f531_7513_4786_8896_7c9d969ff558; initial 0
- pSTAT3n: symbol mwe3fd7f65_b0d1_44d9_b6f3_d2f7d332f664; initial 0
- PP2: symbol mw0e1be972_fded_4bff_a93d_091ec942485f; initial 0.6
- pSTAT3n-pSTAT3n-PP2: symbol mw0facb8f2_95cf_4ddf_a959_b24ba64f320b; initial 0
- STAT3n-pSTAT3n: symbol mw9686f53e_d343_45fd_b441_9c992219546a; initial 0
- STAT3n: symbol mw960bddeb_e567_46dd_b2f3_ed5e6a5c7972; initial 0
- pSTAT3n-PP2: symbol mw8c85ff7f_6368_4b11_a2ed_ce83481b55e6; initial 0
- pEGF-EGFR2-STAT3c-cbl: symbol mw548c81c2_c626_4df8_9177_a1a6fc3d4ce8; initial 0
- pEGF-EGFR2-STAT3c-cbl-EPn: symbol mw142e6dc4_ec15_459d_a184_6b20be04f08d; initial 0
- pEGF-EGFR2-PI3K-cbl: symbol mw2c47ae3f_06d9_40ec_a252_535db0ae5caa; initial 0
- pEGF-EGFR2-PI3K-cbl-EPn: symbol mwd32d108b_49c2_4df2_9b67_d6c6b84f54b9; initial 0
- E2: symbol mw2dc63915_aab9_4f60_82cd_a4a69701dbb3; initial 0.00025
- GPR30: symbol mwa024ec85_30a3_4fa9_be7c_71e99ce7d814; initial 1.0192
- E2-GPR30: symbol mwf09b936b_deb2_4ab7_aee6_499f49ac3d44; initial 0
- Gq-trimer: symbol mw618aff5b_59d6_4174_ab14_30355d0f2dd7; initial 56.99
- Ga-GTP: symbol mw602508d1_532b_404f_b2ba_47377317e397; initial 0
- GRK2/3: symbol mw68b2dbb5_33c4_4d37_87bd_af49affcd7c4; initial 0.899
- E2-GPR30-p: symbol mwc31f2325_ac9f_4d11_aab7_ec9a08a25c81; initial 0
- barr1: symbol mwdd72b3ef_9e65_4f31_8b8a_11dde22f1e23; initial 0.858
- E2-barr1-GPR30-p: symbol mwc429219c_2e84_4c96_a89f_bd445c181476; initial 0
- barr2: symbol mwcab46db6_db79_45e5_80d6_576aa8cded3f; initial 0.483
- E2-barr2-GPR30-p: symbol mw90da2d5a_5325_4abb_b331_40ab768e9d5a; initial 0
- GRK5/6: symbol mw4f08c4ec_d1b8_4ec4_85d4_678306dd23c4; initial 1.518
- E2-GPR30-p2: symbol mw29251f7c_8632_4a58_b2a4_10ecc50ede08; initial 0
- E2-barr2-GPR30: symbol mwac1bee53_725c_47cd_8d31_e2c8295e99d6; initial 0
- E2-barr2-GPR30-p2: symbol mwd0e3c27d_c24f_4288_89e1_277be7c4030c; initial 0
- DAG: symbol mw6c80c1bb_f45e_4f3a_a064_75cb7274247d; initial 0.009
- PKc: symbol mw4b6d9472_8b23_4ca6_90fc_8dbbae8ca1fc; initial 8.842
- PKc-active: symbol mwd9857f08_c480_49f3_a818_e63143316094; initial 0.002
- PA: symbol mwc3825c0f_3442_4143_ae80_89383dd8ad12; initial 0

Reactions
1. r1: EGF + EGFR <=> EGF-EGFR
   rate = mwe09de3f0_8cef_4ce0_8060_c0a328abbb16 * Function_for_r1(mw53c64fd3_9a1c_4947_a734_74a73554964c, mw575f7f49_3663_47f1_b492_5b92c1c4345d, mw7eacabf9_d68c_491a_aba2_ec0809a8ecc8, mw93907b2d_53db_4080_9e3f_3eb304441ab9, mwe09de3f0_8cef_4ce0_8060_c0a328abbb16, mwe2fff28d_182c_4a1c_9882_f17774c0958a)
   with mw53c64fd3_9a1c_4947_a734_74a73554964c = 0.0038, mw575f7f49_3663_47f1_b492_5b92c1c4345d = 100
2. r2: 2 EGF-EGFR <=> EGF-EGFR2
   rate = mwe09de3f0_8cef_4ce0_8060_c0a328abbb16 * Function_for_r2(mw7eacabf9_d68c_491a_aba2_ec0809a8ecc8, mw8cfaf07f_dabe_45de_93cc_ef2c7fd31104, mwa8f2e7b2_0927_4ab4_a817_dddc43bb4fa3, mwab52aceb_4b19_4317_b2da_97ccbb973dab, mwe09de3f0_8cef_4ce0_8060_c0a328abbb16)
   with mw8cfaf07f_dabe_45de_93cc_ef2c7fd31104 = 10, mwab52aceb_4b19_4317_b2da_97ccbb973dab = 0.02
3. r3: EGF-EGFR2 => pEGF-EGFR2
   rate = mwe09de3f0_8cef_4ce0_8060_c0a328abbb16 * Function_for_r3(mw6b97a1ec_2cba_4bce_96f7_ec1d0fa2d16c, mwa8f2e7b2_0927_4ab4_a817_dddc43bb4fa3, mwe09de3f0_8cef_4ce0_8060_c0a328abbb16)
   with mw6b97a1ec_2cba_4bce_96f7_ec1d0fa2d16c = 2.014
4. r8: pEGF-EGFR2 + Shc <=> pEGF-EGFR2-Shc
   rate = mwe09de3f0_8cef_4ce0_8060_c0a328abbb16 * Function_for_r8(mw3c2e1b43_29ca_491a_93e9_c723a993d6fb, mw5198d3c2_879c_4f0d_b4f8_cd40efe0b1cf, mw880a5942_7549_4466_bd19_0e1768a3a533, mwbfcf6773_1915_432c_b1d2_1f246094cc74, mwe09de3f0_8cef_4ce0_8060_c0a328abbb16, mwf1697f55_a3f4_4fb6_ae1d_f96f09ad1daa)
   with mw880a5942_7549_4466_bd19_0e1768a3a533 = 0.6, mwf1697f55_a3f4_4fb6_ae1d_f96f09ad1daa = 90
5. r6: pEGF-EGFR2 + SHP <=> pEGF-EGFR2-SHP2
   rate = mwe09de3f0_8cef_4ce0_8060_c0a328abbb16 * Function_for_r6(mw7e889122_d26c_4d09_bae4_d313b992dc8e, mw954e8fcb_ac0a_459d_8878_f19080208a17, mwbfcf6773_1915_432c_b1d2_1f246094cc74, mwe09de3f0_8cef_4ce0_8060_c0a328abbb16, mwe57c3282_5935_405c_8c0b_7fadb7a5de17, mwff6f49f7_268a_4f08_8d36_3ad8449d7472)
   with mw7e889122_d26c_4d09_bae4_d313b992dc8e = 3.114, mwff6f49f7_268a_4f08_8d36_3ad8449d7472 = 0.2
6. r9: pEGF-EGFR2-Shc => pEGF-EGFR2-pShc
   rate = mwe09de3f0_8cef_4ce0_8060_c0a328abbb16 * Function_for_r9(mw5198d3c2_879c_4f0d_b4f8_cd40efe0b1cf, mwe09de3f0_8cef_4ce0_8060_c0a328abbb16, mwe645e76e_bb00_4c22_b25e_a2e77a6aada2)
   with mwe645e76e_bb00_4c22_b25e_a2e77a6aada2 = 0.5838
7. r7: pEGF-EGFR2-SHP2 => EGF-EGFR2 + SHP
   rate = mwe09de3f0_8cef_4ce0_8060_c0a328abbb16 * Function_for_r7(mw954e8fcb_ac0a_459d_8878_f19080208a17, mwb0744746_88a2_488e_a483_266747a044c6, mwe09de3f0_8cef_4ce0_8060_c0a328abbb16)
   with mwb0744746_88a2_488e_a483_266747a044c6 = 0.2661
8. r10: pEGF-EGFR2-pShc <=> pEGF-EGFR2 + pShc
   rate = mwe09de3f0_8cef_4ce0_8060_c0a328abbb16 * Function_for_r10(mw9e24066c_51a5_4c7a_af7c_4656155a4eb0, mwa0349407_8187_48fc_9e94_5698ccc4e06d, mwa98802cb_c977_4fe0_9e67_5000904c2c36, mwab1ef4d4_2acc_4fa2_b07c_fac51fb7bfaf, mwbfcf6773_1915_432c_b1d2_1f246094cc74, mwe09de3f0_8cef_4ce0_8060_c0a328abbb16)
   with mw9e24066c_51a5_4c7a_af7c_4656155a4eb0 = 4.481, mwab1ef4d4_2acc_4fa2_b07c_fac51fb7bfaf = 0.3
9. r11: pShc + SHP <=> pShc-SHP2
   rate = mwe09de3f0_8cef_4ce0_8060_c0a328abbb16 * Function_for_r11(mw0f1d282f_1c6b_455c_8254_3760632c6ecc, mwa0349407_8187_48fc_9e94_5698ccc4e06d, mwc4824ff0_2b51_4d66_ad48_1145f670a6e1, mwe09de3f0_8cef_4ce0_8060_c0a328abbb16, mwe57c3282_5935_405c_8c0b_7fadb7a5de17, mwf9999977_6f0e_4e35_9b73_75587f3448e9)
   with mw0f1d282f_1c6b_455c_8254_3760632c6ecc = 0.2, mwc4824ff0_2b51_4d66_ad48_1145f670a6e1 = 3.114
10. r12: pShc-SHP2 => Shc + SHP
   rate = mwe09de3f0_8cef_4ce0_8060_c0a328abbb16 * Function_for_r12(mw0aa92e25_f9aa_461e_92b8_23b1b5b3ab92, mwe09de3f0_8cef_4ce0_8060_c0a328abbb16, mwf9999977_6f0e_4e35_9b73_75587f3448e9)
   with mw0aa92e25_f9aa_461e_92b8_23b1b5b3ab92 = 0.2661
11. r13: pShc => Shc
   rate = mwe09de3f0_8cef_4ce0_8060_c0a328abbb16 * Function_for_r13(mw2a4ed8a2_fce4_44a4_adb9_edc24a06b4e1, mwa0349407_8187_48fc_9e94_5698ccc4e06d, mwe09de3f0_8cef_4ce0_8060_c0a328abbb16)
   with mw2a4ed8a2_fce4_44a4_adb9_edc24a06b4e1 = 0.005
12. r18: pEGF-EGFR2-pShc + Grb2 <=> pEGF-EGFR2-pShc-Grb2
   rate = mwe09de3f0_8cef_4ce0_8060_c0a328abbb16 * Function_for_r18(mw504578d8_96c3_471f_8a7e_8c14e7535d3d, mwa18578d7_236f_4939_baca_52259e38fe15, mwa98802cb_c977_4fe0_9e67_5000904c2c36, mwe09de3f0_8cef_4ce0_8060_c0a328abbb16, mwe879a9ac_4b8d_4c9a_a157_a3751761cf63, mwf430a579_ecbf_48ba_80c2_06e455808f2a)
   with mwa18578d7_236f_4939_baca_52259e38fe15 = 0.1, mwe879a9ac_4b8d_4c9a_a157_a3751761cf63 = 3
13. r19: pEGF-EGFR2-pShc-Grb2 + SHP <=> pEGF-EGFR2-pShc-Grb2-SHP2
   rate = mwe09de3f0_8cef_4ce0_8060_c0a328abbb16 * Function_for_r19(mw289fed85_e6ee_43e6_a69f_77b5f487a452, mw45ab688a_6467_4a3e_a779_2118fa84d69e, mw504578d8_96c3_471f_8a7e_8c14e7535d3d, mw8768b5c7_b227_4825_aa55_a525b0d915c2, mwe09de3f0_8cef_4ce0_8060_c0a328abbb16, mwe57c3282_5935_405c_8c0b_7fadb7a5de17)
   with mw289fed85_e6ee_43e6_a69f_77b5f487a452 = 10, mw8768b5c7_b227_4825_aa55_a525b0d915c2 = 1
14. r20: pEGF-EGFR2-pShc-Grb2-SHP2 => EGF-EGFR2 + pShc + Grb2 + SHP
   rate = mwe09de3f0_8cef_4ce0_8060_c0a328abbb16 * Function_for_r20(mw45ab688a_6467_4a3e_a779_2118fa84d69e, mwd12a67b3_6d98_40e9_a54b_282a577498eb, mwe09de3f0_8cef_4ce0_8060_c0a328abbb16)
   with mwd12a67b3_6d98_40e9_a54b_282a577498eb = 2.661
15. r23: pEGF-EGFR2-pShc-Grb2 + SOS <=> pEGF-EGFR2-pShc-Grb2-SOS
   rate = mwe09de3f0_8cef_4ce0_8060_c0a328abbb16 * Function_for_r23(mw504578d8_96c3_471f_8a7e_8c14e7535d3d, mw6ac313e2_e8a9_42a9_b13a_27e55c1012a2, mw93f832d7_eefb_43dd_853c_a0d7a76023cf, mw9dcaa655_a755_426e_a3fa_1ad7c3c45575, mwe09de3f0_8cef_4ce0_8060_c0a328abbb16, mwfbda4e09_0cbb_49bc_ae69_f88b7a79ed21)
   with mw6ac313e2_e8a9_42a9_b13a_27e55c1012a2 = 10, mw93f832d7_eefb_43dd_853c_a0d7a76023cf = 0.0214
16. r26: Grb2 + SOS <=> Grb2-SOS
   rate = mwe09de3f0_8cef_4ce0_8060_c0a328abbb16 * Function_for_r26(mw1093b3af_1864_4ba3_a541_6009a9921282, mw7ae1ee96_563e_4684_bc9a_8f4ef373620e, mw9dcaa655_a755_426e_a3fa_1ad7c3c45575, mwbb727dc5_30e8_45f4_9d15_3b34be5c1e93, mwe09de3f0_8cef_4ce0_8060_c0a328abbb16, mwf430a579_ecbf_48ba_80c2_06e455808f2a)
   with mw7ae1ee96_563e_4684_bc9a_8f4ef373620e = 0.0015, mwbb727dc5_30e8_45f4_9d15_3b34be5c1e93 = 0.1
17. r27: pEGF-EGFR2-pShc + Grb2-SOS <=> pEGF-EGFR2-pShc-Grb2-SOS
   rate = mwe09de3f0_8cef_4ce0_8060_c0a328abbb16 * Function_for_r27(mw0df80c0e_c32b_4f90_99bd_e8f90e4c8109, mw1093b3af_1864_4ba3_a541_6009a9921282, mwa98802cb_c977_4fe0_9e67_5000904c2c36, mwbc5340b6_06b7_4081_bd0c_e7a397f06a92, mwe09de3f0_8cef_4ce0_8060_c0a328abbb16, mwfbda4e09_0cbb_49bc_ae69_f88b7a79ed21)
   with mw0df80c0e_c32b_4f90_99bd_e8f90e4c8109 = 0.045, mwbc5340b6_06b7_4081_bd0c_e7a397f06a92 = 10
18. r28: pEGF-EGFR2 + Grb2 <=> pEGF-EGFR2-Grb2
   rate = mwe09de3f0_8cef_4ce0_8060_c0a328abbb16 * Function_for_r28(mwbfcf6773_1915_432c_b1d2_1f246094cc74, mwc585e0e4_b7e7_4290_8a6d_10fcd9759a2d, mwd9462e5b_a272_4b66_ab66_fde9266b1a43, mwe09de3f0_8cef_4ce0_8060_c0a328abbb16, mwf430a579_ecbf_48ba_80c2_06e455808f2a, mwf44d37d0_fe7f_4e47_bf10_1e734fbc3391)
   with mwc585e0e4_b7e7_4290_8a6d_10fcd9759a2d = 3, mwf44d37d0_fe7f_4e47_bf10_1e734fbc3391 = 0.05
19. r29: pEGF-EGFR2-Grb2 + SHP <=> pEGF-EGFR2-Grb2-SHP2
   rate = mwe09de3f0_8cef_4ce0_8060_c0a328abbb16 * Function_for_r29(mw371642bb_3836_4ded_93a5_68fa9b464896, mw3d564c3c_aa54_4c16_90be_662cfcbf8bc8, mw925b938a_fe73_4664_ba6f_e72e57780891, mwd9462e5b_a272_4b66_ab66_fde9266b1a43, mwe09de3f0_8cef_4ce0_8060_c0a328abbb16, mwe57c3282_5935_405c_8c0b_7fadb7a5de17)
   with mw371642bb_3836_4ded_93a5_68fa9b464896 = 1, mw3d564c3c_aa54_4c16_90be_662cfcbf8bc8 = 10
20. r30: pEGF-EGFR2-Grb2-SHP2 => EGF-EGFR2 + Grb2 + SHP
   rate = mwe09de3f0_8cef_4ce0_8060_c0a328abbb16 * Function_for_r30(mw736e4a7b_4a25_4d32_b96b_b088e3bd41e7, mw925b938a_fe73_4664_ba6f_e72e57780891, mwe09de3f0_8cef_4ce0_8060_c0a328abbb16)
   with mw736e4a7b_4a25_4d32_b96b_b088e3bd41e7 = 2.661
21. r31: pEGF-EGFR2-Grb2 + SOS <=> pEGF-EGFR2-Grb2-SOS
   rate = mwe09de3f0_8cef_4ce0_8060_c0a328abbb16 * Function_for_r31(mw084cd67b_f328_48a7_8e16_1d6256c8c137, mw43f177dc_f522_4dd1_b8e5_21b2b8fdfdba, mw9dcaa655_a755_426e_a3fa_1ad7c3c45575, mwd9462e5b_a272_4b66_ab66_fde9266b1a43, mwe09de3f0_8cef_4ce0_8060_c0a328abbb16, mwf8cc7834_bf4f_4ccd_8235_d0890badf0f6)
   with mw084cd67b_f328_48a7_8e16_1d6256c8c137 = 10, mw43f177dc_f522_4dd1_b8e5_21b2b8fdfdba = 0.06
22. r32: pEGF-EGFR2 + Grb2-SOS <=> pEGF-EGFR2-Grb2-SOS
   rate = mwe09de3f0_8cef_4ce0_8060_c0a328abbb16 * Function_for_r32(mw1093b3af_1864_4ba3_a541_6009a9921282, mwb9547c37_09b7_4258_95ab_8039d4088298, mwbfcf6773_1915_432c_b1d2_1f246094cc74, mwe09de3f0_8cef_4ce0_8060_c0a328abbb16, mwf8cc7834_bf4f_4ccd_8235_d0890badf0f6, mwfa6a58ab_0ca5_4c05_92b0_870593ac135d)
   with mwb9547c37_09b7_4258_95ab_8039d4088298 = 0.025, mwfa6a58ab_0ca5_4c05_92b0_870593ac135d = 2.734
23. r35: pEGF-EGFR2-pShc-Grb2-SOS + Ras-GDP <=> pEGF-EGFR2-pShc-Grb2-SOS-Ras-GDP
   rate = mwe09de3f0_8cef_4ce0_8060_c0a328abbb16 * Function_for_r35(mw2dfc8a19_1792_4e12_af38_8bfbda31a577, mw7e09242b_bd80_4af0_90c8_e0cddace89fe, mw8f5a7b5c_ca4c_4a4c_85b1_e5d640c426bf, mwe09de3f0_8cef_4ce0_8060_c0a328abbb16, mwf40d6176_abfc_4a30_886f_83a19fcffc48, mwfbda4e09_0cbb_49bc_ae69_f88b7a79ed21)
   with mw2dfc8a19_1792_4e12_af38_8bfbda31a577 = 0.18, mw7e09242b_bd80_4af0_90c8_e0cddace89fe = 202.9
24. r39: Ras-GTP => Ras-GDP
   rate = mwe09de3f0_8cef_4ce0_8060_c0a328abbb16 * Function_for_r39(mw553c0b3c_af7f_4309_8c61_0f1e2c32347c, mwa54a9c38_c98b_45e5_8432_4119fb777e44, mwe09de3f0_8cef_4ce0_8060_c0a328abbb16)
   with mw553c0b3c_af7f_4309_8c61_0f1e2c32347c = 0.000167
25. r36: pEGF-EGFR2-pShc-Grb2-SOS-Ras-GDP => pEGF-EGFR2-pShc-Grb2-SOS + Ras-GTP
   rate = mwe09de3f0_8cef_4ce0_8060_c0a328abbb16 * Function_for_r36(mwe09de3f0_8cef_4ce0_8060_c0a328abbb16, mwf40d6176_abfc_4a30_886f_83a19fcffc48, mwfc146e94_8070_4727_8416_fb55829068cb)
   with mwfc146e94_8070_4727_8416_fb55829068cb = 0.1434
26. r38: pEGF-EGFR2-Grb2-SOS-Ras-GDP => pEGF-EGFR2-Grb2-SOS + Ras-GTP
   rate = mwe09de3f0_8cef_4ce0_8060_c0a328abbb16 * Function_for_r38(mw26688d02_8ab9_4123_89c4_022b981cb72c, mw28464aad_8013_4a23_ae09_a406954859a6, mwe09de3f0_8cef_4ce0_8060_c0a328abbb16)
   with mw26688d02_8ab9_4123_89c4_022b981cb72c = 0.1434
27. r37: pEGF-EGFR2-Grb2-SOS + Ras-GDP <=> pEGF-EGFR2-Grb2-SOS-Ras-GDP
   rate = mwe09de3f0_8cef_4ce0_8060_c0a328abbb16 * Function_for_r37(mw28464aad_8013_4a23_ae09_a406954859a6, mw5639395a_a5cd_46dd_81b8_30fe72400a2e, mw8f5a7b5c_ca4c_4a4c_85b1_e5d640c426bf, mw9cc637fe_d9ca_47d2_a4dc_66009d458094, mwe09de3f0_8cef_4ce0_8060_c0a328abbb16, mwf8cc7834_bf4f_4ccd_8235_d0890badf0f6)
   with mw5639395a_a5cd_46dd_81b8_30fe72400a2e = 202.9, mw9cc637fe_d9ca_47d2_a4dc_66009d458094 = 0.18
28. r40: Ras-GTP + Ras-GAP <=> Ras-GTP-Ras-GAP
   rate = mwe09de3f0_8cef_4ce0_8060_c0a328abbb16 * Function_for_r40(mw19173345_925d_427b_8658_add0978e5931, mw7cff9a0e_094d_498e_bf7f_7b162c61d63a, mw9f6790d7_19ce_41d9_b4de_a1658c047501, mwa54a9c38_c98b_45e5_8432_4119fb777e44, mwdf82303e_323f_4c51_a858_56a59233cd98, mwe09de3f0_8cef_4ce0_8060_c0a328abbb16)
   with mw19173345_925d_427b_8658_add0978e5931 = 2.854, mw9f6790d7_19ce_41d9_b4de_a1658c047501 = 0.96
29. r41: Ras-GTP-Ras-GAP => Ras-GDP + Ras-GAP
   rate = mwe09de3f0_8cef_4ce0_8060_c0a328abbb16 * Function_for_r41(mw23e16d40_acbb_4658_a336_be5d0b0dd86a, mwdf82303e_323f_4c51_a858_56a59233cd98, mwe09de3f0_8cef_4ce0_8060_c0a328abbb16)
   with mw23e16d40_acbb_4658_a336_be5d0b0dd86a = 7.76
30. r42: pEGF-EGFR2 + Ras-GAP <=> pEGF-EGFR2-Ras-GAP
   rate = mwe09de3f0_8cef_4ce0_8060_c0a328abbb16 * Function_for_r42(mw0b6eb5f7_b133_4b3d_bf15_9fd6c2e9332d, mw10c97b8e_72aa_4f56_b3b9_c94baad7e213, mw7cff9a0e_094d_498e_bf7f_7b162c61d63a, mwbfcf6773_1915_432c_b1d2_1f246094cc74, mwd39388fd_4f85_4d1c_b2a3_37857c595a2d, mwe09de3f0_8cef_4ce0_8060_c0a328abbb16)
   with mw0b6eb5f7_b133_4b3d_bf15_9fd6c2e9332d = 0.01, mw10c97b8e_72aa_4f56_b3b9_c94baad7e213 = 0.1
31. r43: pEGF-EGFR2-Ras-GAP + Ras-GTP <=> pEGF-EGFR2-Ras-GAP-Ras-GTP
   rate = mwe09de3f0_8cef_4ce0_8060_c0a328abbb16 * Function_for_r43(mwa54a9c38_c98b_45e5_8432_4119fb777e44, mwcf964aba_9db6_46c5_b687_beafc5d89169, mwd39388fd_4f85_4d1c_b2a3_37857c595a2d, mwd7bf31ba_b05c_4c45_bb2f_6a2468a2a507, mwe09de3f0_8cef_4ce0_8060_c0a328abbb16, mwe483687f_b591_4c42_9abc_7ea9f47470bf)
   with mwcf964aba_9db6_46c5_b687_beafc5d89169 = 0.96, mwe483687f_b591_4c42_9abc_7ea9f47470bf = 2.845
32. r44: pEGF-EGFR2-Ras-GAP-Ras-GTP => pEGF-EGFR2-Ras-GAP + Ras-GDP
   rate = mwe09de3f0_8cef_4ce0_8060_c0a328abbb16 * Function_for_r44(mwb881f20a_cf8a_493a_aa84_59ee90f26dd9, mwd7bf31ba_b05c_4c45_bb2f_6a2468a2a507, mwe09de3f0_8cef_4ce0_8060_c0a328abbb16)
   with mwb881f20a_cf8a_493a_aa84_59ee90f26dd9 = 7.76
33. r45: pEGF-EGFR2-Ras-GAP + SHP <=> pEGF-EGFR2-Ras-GAP-SHP2
   rate = mwe09de3f0_8cef_4ce0_8060_c0a328abbb16 * Function_for_r45(mwb4c6ed27_c7ec_438f_bafd_4a09a9f356f1, mwba77a9ba_078d_4ec6_a8b8_d7042a2cefe7, mwbf5cb039_b830_4282_aa22_a3dda6272ec1, mwd39388fd_4f85_4d1c_b2a3_37857c595a2d, mwe09de3f0_8cef_4ce0_8060_c0a328abbb16, mwe57c3282_5935_405c_8c0b_7fadb7a5de17)
   with mwb4c6ed27_c7ec_438f_bafd_4a09a9f356f1 = 3.114, mwba77a9ba_078d_4ec6_a8b8_d7042a2cefe7 = 0.2
34. r46: pEGF-EGFR2-Ras-GAP-SHP2 => EGF-EGFR2 + Ras-GAP + SHP
   rate = mwe09de3f0_8cef_4ce0_8060_c0a328abbb16 * Function_for_r46(mwbf5cb039_b830_4282_aa22_a3dda6272ec1, mwe09de3f0_8cef_4ce0_8060_c0a328abbb16, mwe1743f7b_ca2c_47d4_91d7_aed2748d98c5)
   with mwe1743f7b_ca2c_47d4_91d7_aed2748d98c5 = 2.661
35. r47: Raf1 + Ras-GTP <=> Raf1-Ras-GTP
   rate = mwe09de3f0_8cef_4ce0_8060_c0a328abbb16 * Function_for_r47(mw66ac98c4_7e7b_4071_954d_43eb17584220, mw83de7813_4941_45a6_a320_a551165bf22a, mw9f1dbbe6_8aa3_4180_bcea_04343649d7ba, mwa54a9c38_c98b_45e5_8432_4119fb777e44, mwdf20ff60_f0b7_4c2a_b393_586ec1337e67, mwe09de3f0_8cef_4ce0_8060_c0a328abbb16)
   with mw9f1dbbe6_8aa3_4180_bcea_04343649d7ba = 1.75, mwdf20ff60_f0b7_4c2a_b393_586ec1337e67 = 0.05
36. r48: Raf1-Ras-GTP => Raf1active + Ras-GTP
   rate = mwe09de3f0_8cef_4ce0_8060_c0a328abbb16 * Function_for_r48(mw83de7813_4941_45a6_a320_a551165bf22a, mw91f2ca92_9556_4fb8_ae12_0b72f3e3f261, mwe09de3f0_8cef_4ce0_8060_c0a328abbb16)
   with mw91f2ca92_9556_4fb8_ae12_0b72f3e3f261 = 0.7624
37. r49: Raf1active + MEK <=> Raf1active-MEK
   rate = mwe09de3f0_8cef_4ce0_8060_c0a328abbb16 * Function_for_r49(mw0834731b_0477_4217_a53b_30cef851191b, mw2eed2db0_ba78_435b_b2c8_ee91efdba1b4, mw4628f984_eb87_4922_9760_4975095ce6eb, mw77c60377_28ae_4aad_b911_5768fc8b824f, mwaff92910_ed3d_40b9_a29c_e4866167e828, mwe09de3f0_8cef_4ce0_8060_c0a328abbb16)
   with mw2eed2db0_ba78_435b_b2c8_ee91efdba1b4 = 0.01833, mw77c60377_28ae_4aad_b911_5768fc8b824f = 4